microRNA: mmu-miR-106a-5p (part 2 of 2)
Species: Mus musculus
Database: DIANA-TarBase

Targets supported by HITS-CLIP, continued:
Fbxw7, Ap5s1, Sar1a, Cd63, Tut7, Kmt2c, Cpsf7, Ccnd3, Ldah, Ndufs7, Nras, Cped1, Rab31, Ostf1, Jmy, Ndst2, Ift20, 1110059G10Rik, Xbp1, Zfp697, Dnajb14, Ilk, Katnbl1, Ttk, Rufy3,
Scaf8, Dock10, Trip12, Mbd5, Ccl4, Ppp2r5e, Ptbp1, Kpna3, Nlk, Cldnd1, Dhx16, Mrpl30, Mpdu1, Tuba4a, Rnf44, Abraxas1, Phax, Cinp, Gata2, Map1a, Tmed9, Ep300, Kif14, Lmnb1, Tbl1xr1,
Gnb4, Clptm1, Rnf26, Kctd9, Il2rg, Nfil3, Ecpas, Tmed8, Mrpl1, Lrp12, Acbd7, Ms4a6b, E2f7, Pkia, Zc3h8, Srp54c, Ubn2, Smad2, Kansl1l, Mims1, Tent5a, Ptpn23, Chd8, Ehd2, Pank1,
Ublcp1, 2310022A10Rik, Fastkd2, Rad23b, Tbc1d13, Cnnm4, Xpc, H6pd, Ttc13, Psd3, Ppm1h, Mis18bp1, Emp1, Lima1, Abhd3, Bahd1, Stxbp1, Atp11a, Nr1d2, Lama5, Tnfaip8, Rab27a, Rnf115, Stat4, Etaa1,
Pgm2l1, Ube2g1, Skil, Gtf2e2, Cbx7, Hoxc6, Fgfr1, Trps1, Gm12185, Nr2c2, Npepl1, Cbx8, Tomm22, Dmpk, Tln1, Cacna1d, Ddit4, Xk, Fbxo28, Ptprg, Nucb1, Chd7, Ptp4a3, Gfpt1, Eri1,
Chtf18, Klhl11, Dync2h1, Eef1akmt1, Epcip, Osmr, Btbd8, Unc50, Rnf152, Osbpl7, Reck, Selenot, Dnase1l3, Gm49336, Zfp143, Ptpn12, Hoxc11, Cd164, Ppp1r16b, Dr1, Dennd6a, Zfp334, Wtap, Nxt1, Rtf1,
Gpd1l, Vkorc1l1, Dnaja2, Gatad2a, Dhx15, E2f8, Eif2ak1, Hvcn1, H1f3, Axl, 4933427D14Rik, Dusp18, Smad3, Cpd, Batf3, Fanci, Cct3, Brap, Pcmtd2, Nol4l, Polr1a, Nnt, Tmed7, Runx1, Fos,
Rps27l, Slc30a9, Tspo, Ltbp2, Brcc3, Cyld, Rint1, Clic1, Ctsc, Kif1b, Tmx1, Abi2, Lif, Dctd, Cbll1, Sgca, Hivep2, Tpst1, Lratd2, Clk3, Gid4, Naa30, Tbc1d9b, Rab2a, Ints4,
Foxo1, Itga7, Fam8a1, Cln3, Idh3g, Eprs1, Klhl9, Foxo4, Akap10, Psen1, Dpm3, Ddi2, Hnrnpa0, Chrna1, Sdc4, Gns, Ndufb8, Copa, Zbtb26, Vma12, Skic3, Prdm4, Fndc3a, Tk1, Med1,
Nvl, Phf11c, Clint1, Vps41, Ttc21b, Resf1, Rnf8, Arf2, Emsy, Zc3h7a, Epb41l3, Gabpb2, Cdc42bpa, Cnih1, Ptgs1, Ddhd1, Rabl2, Jag2, Acaca, Rexo2, Mrgbp, Itgb6, Ascc3, Ubr1, Mtrr,
Asb3, Wdfy2, Oga, Il12a, Ik, Clic4, Tmem123, Tmem94, Spn, St8sia4, Pcna, Nr4a1, Nr4a2, Atg2b, Txndc5, Slc25a33, Marf1, Ar, Nbeal2, Snx5, Rabgap1l, Ints6, Stk16, Usp45, Hacd3,
Dand5, Bcat2, Ankrd17, Rnf157, Agap2, Sike1, Smarcc2, Sgms1, Dab2, Enpp5, Chfr, Med13, Vmn1r66, Camsap2, Ano6, Hif1a, Map3k3, Uimc1, Nherf1, Zbtb5, H2-Q7, Hsd11b1, Nup35, Cenph, Med19,
Heatr5b, Taok2, Nek7, Fbxo9, Galnt2, Rad50, Cert1, Adamts16, Usp46, Pgap1, Mllt10, Tdrd3, Zic1, Emb, Slc25a46, Pparg, Pml, Cdc14a, Zfp462, Adss, Ccdc34, Fchsd2, Fnbp1l, Zfp609, Slc35d2,
Fxyd5, Eef1akmt2, Spen, Srpk2, Psme4, Wdr43, Pex19, Sowahc, Ppp1r15b, Gxylt1, Cdk16, Sacm1l, Atp5f1b, Cers6, Vps35, Acaa1a, Mgat2, Dyrk3, Ndfip1, Hcfc2, Malt1, Dennd5b, Irgm1, Uso1, Exoc6,
Gars1, Arv1, Hmgcs1, Ncapd2, Cyb561d1, Arhgdia, Crtc2, Ctnnd1, Ccne1, Pdcd1lg2, Fhl2, BC037034, Atp7a, Git2, Fbxl9, Serinc3, Habp4, Cdadc1, Tia1, Timp2, Ms4a4b, Rbm38, Actr2, 3110001I22Rik, Cited2,
Arhgef7, Phf6, Tbce, Stat3, Hpse, Snrnp200, Polr2b, Xpa, Eepd1, Pofut1, Atp5f1c, Zxdc, Rab10, Neu1, Sgk1, Trak2, Prpf4b, Zfp790, Supt6, Ostm1, Asah1, R3hcc1l, Ssrp1, Rpl22, Mrpl11,
Hspa4l, Gcnt2, Itgb1, Tgds, Ccnl1, Rasa3, Cdc50a, Bscl2, Ttc33, Klhl28, Zfp263, Sod3, Map7, Rfx3, Eloc, Rbbp7, Psmb8, Unkl, Ogfod3, Gna11, Slc41a2, Inpp4a, Arrdc2, Ddx56, Serinc5,
Prkcq, Tmem245, Gm2a, Pogz, Dnajc10, Hsf2, Rab3gap1, Smad7, Dpm1, Ppib, Nus1, Poglut3, Cap2, Eml4, Shtn1, Atp6v0a2, Slc25a17, Calr, Dixdc1, Igtp, Mospd2, Rraga, Zfp707, Lamtor1, Nanos1,
Rragc, Slc5a3, Mideas, Phlda3, S1pr1, Ssr2, Eif4e, Map3k13, Eya1, Cdkl4, Mmut, Klhdc3, Mex3c, 4930523C07Rik, Bcl6, Gpr34, Pmf1, Nacc1, Dld, Ythdf1, Naca, Ppp2r2a, Fkrp, Uhrf2, Fgfrl1,
Panx1, Ahr, Swt1, Tcf25, Mlh3, Msl2, Fbxl17, Tmem106b, Atp11b, Cd226, Banf1, Stam, Pcgf6, Sar1b, Ddr1, Map2k3, Pgp, Dtx3l, Nr3c1, Rap1gap2, Daam1, Dynlrb1, Phkb, Gmip, Eef1g,
Prmt6, Itpripl2, Cd81, Ifit1bl1, Ube2h, Col17a1, Stim2, Zfpm1, Dync1h1, Atp13a3, Scn5a, Nup155, Olfml2b, Tanc2, Tcf4, Pik3ca, Hps4, Ap3d1, Rbms1, Ptbp2, Tiprl, Ube2e1, Ubtd1, Abcf1, Fam53c,
Kif5b, Sting1, Cnot8, Erp29, Slc35a3, Setbp1, Sun1, Tgoln1, Calm2, Ptprd, Slc17a6, Eif2a, Vangl1, Zfp110, Slc12a9, Fip1l1, Ypel4, Morf4l2, Eola1, Pbrm1, Msh2, Stt3a, Usp12, Trim13, Syne4,
Abl1, Parpbp, Kif1c, Psmd1, Micu3, Sertad2, Alkbh5, Rnaseh2a, Ing2, Togaram1, Rcor1, Snrpa1, S1pr2, Nf1, Cdca7l, Wiz, Slc7a2, Cox15, Plekhf2, Dctn1, Ube2w, Ube2b, Crlf3, Vps13a, Lrfn4,
Gss, Rab8b, Utp4, Ndufs2, Zfp408, Faah, Lrp6, Tmem138, Tes, Hip1, Tmod3, Atp1b1, Itpk1, Ccl3, Akr1c18, Strip1, Slc30a1, Jchain, Tbc1d8, Slc35a5, Adm, Exosc3, D030056L22Rik, Hps1, Rbm26,
Filip1l, Ero1a, Mthfd1l, Ttll5, Usp5, Specc1l, Nfkbia, Cdk17, Brix1, Fam114a1, Tex10, Pik3c2b, Dpp3, Scoc, Parp6, Ly75, Irak2, Pom121, Fam222b, Smim15, Glrx5, Wdr82, Ubqln1, Jazf1, Zfp948,
Ecd, Serf2, Stat6, Cbx5, Dalrd3, Mtch1, Pik3r1, Ubqln2, Ubr3, Acox3, Khdrbs1, S100pbp, Tti1, Mbtps2, Ubac1, Hbp1, 1700123O20Rik, Itsn2, Pi15, Dus3l, Cap1, Sft2d3, Mob3a, Uqcrb, Zdhhc21,
Eif3c, Uhrf1, Tmem186, Plcg1, Srp14, Dhcr24, Slx4ip, Calu, Runx2, Slamf6, Tnf, Mettl9, Uba7, Cav2, Satb2, Znfx1, Cxcl12, Sos2, Rala, Srsf9, Cep44, Gphr, Ghr, Chmp2a, Serpinf1,
H3c6, Pigm, Nfkb1, Arhgap10, Tfcp2, Dpp8, Nemf, Kdm6a, Hars2, Sucla2, Ccnb2, Urb1, Dgka, Zfp142, Iqsec1, Ywhae, Socs2, Cep55, Eci2, Zfp81, Inpp1, Brca1, Epas1, Mier1, Ikzf5,
Rapgef6, Ruvbl2, Dock5, Chmp1b, Rbpj, Api5, Ppp3r1, Pomk, Pcdhgc3, Ppp2ca, Wsb2, Ctnnal1, Matr3, Eif4ebp1, Polr3g, Gtf2h3, Ddb1, Fig4, Smc3, Sec14l1, Serpinb9, Pms2, Ganc, Cux1, Map4k5,
Pear1, Lrch2, Taf3, Cnot1, Nmt1, Fkbp1a, Vgll4, Wdr20, Rex1bd, Yipf3, Rhbdd1, Tgif1, Neu3, Lck, Stk40, Rptor, Rnf111, Mark4, Tmem70, Tmem182, Ddx24, Patj, Rbbp4, Bcap31, Cript,
Asb5, Trappc5, Ulk2, Rin2, Adamts7, Fancb, Ell, Mrtfb, Pcdh7, Slc12a2, Pbxip1, Aida, Ift46, Lmod3, Gapvd1, Bcor, Braf, Eif3a, Rbm12, Tmem101, Ube2e2, Smg5, Aspscr1, Pkm, Ube2k,
Sash3, Wipf1, Tmbim6, Nes, Jph1, Scx, Pikfyve, Thoc5, Rnmt, Klf10, Pard6g, Rpp38, Tbc1d12, Nr6a1, Tmsb10, Scfd2, Ccdc186, Gpsm2, Zranb1, Slc2a6, Zbtb6, Plpp2, Kpna1, Galnt10, Rnf10,
Btla, Gpt, Slc9a7, Hnrnpu, Pcmt1, Il21r, Samd9l, Rhot2, Slain2, Sema6a, Fam193a, Thap2, Eef1a1, Dcaf7, Camk1d, Sharpin, Khnyn, Cd2, Ptpn1, B9d2, G0s2, Oard1, Slc35f5, Six4, Rhebl1,
Hectd4, Abcb7, Tgm2, Lman2, Smarcd3, Rcan3, Emc4, Dynll2, Pip4k2c, Nrdc, Dnajc14, Asb8, Parp3, Riox1, Cxadr, Zfp318, Hdac2, Pcyt2, Dync2i1, Pde4a, Sack1g, Zfyve1, Tanc1, Tnnt2, Trim30d,
Ttc19, Mdn1, Kif21b, Tmem263, Rhobtb1, Mcm4, Hmgn1, Samd8, 1600012H06Rik, Gata3, Acad8, Srpk1, Ssbp3, Plekha2, Gtf3c2, Atad1, Spopl, Myl12a, Zbtb35, Rps6ka3, Zfp273, Zdhhc20, Crybg1, P3h4, Fhip2b,
Rere, Dcbld1, Lgals3, Apaf1, Slc71a2, Rab14, Nup54, Ap1m1, Mybl1, Tjp3, Wee1, Mbd4, Aldh1l2, Rell1, Prep, Hmgb1, Pold3, Zfp709, Zfp507, Vkorc1, Glt8d1, BC005561, Otulin, Mettl18, Prpf38b,
Rmi1, Il16, Incenp, Mllt3, Slmap, Sap30, Eef1akmt4, Arl14ep, Fbxl20, Hsp90b1, Hnrnph1, Syne3, Rars1, Jak1, Letm2, Sec61a2, Tgfbr3, Rxra, Adprm, Cast, Smc5, Cep104, Wdcp, Lrp1, Yipf6,
Zbtb47, Cct5, Elovl1, Ska2, Lonp2, Mier2, Dnaja4, Snupn, Kctd11, Gbp2, Ttyh3, Nfat5, Uspl1, Il2rb, Sgpp1, Zc3h4, Smim8, Bgn, Palld, Tfip11, Homer1, Vamp1, Gnpda1, Sirpa, Eif4b,
Lrrc59, A930004D18Rik, Arhgef11, Gdf11, Nptxr, Timm9, Nrip1, Kif15, Serpinb6b, Pnpo, mt-Nd1, Mef2c, Map3k11, Hnrnpdl, Fbxo22, Grk6, Cenpi, Slc25a28, Myd88, Skida1, Mgarp, Pex1, Oxr1, Cdc23, Bmp2k,
Mcm2, Umad1, Mmaa, Calcoco1, Birc3, Ctns, Pik3r3, Vav3, Pbdc1, Ift81, Megf10, Lsm11, Tmem38b, Adora2a, Ccdc117, Bach1, Xrcc6, Tspan9, Washc4, Med16, Pik3cg, Sdhc, Lax1, Eif3i, Zrsr2,
Iffo2, Tsc22d4, Sgms2, Mtx2, Ptprc, Tulp4, Tfdp1, Clip1, Lrrc8c, Prnp, Tpcn2, Nup107, U2surp, Tex30, Fbxo5, Il13ra1, Taok1, Cpne3, Ntng2, Ppig, Plekhj1, Trio, Septin1, Tmem87b, Gpatch2l,
Daglb, Selenoi, Trerf1, Idh2, Usp14, Lims1, Inip, Ipo13, Trp53inp1, Limk1, Stk35, Zfp622, Tns2, Dclre1c, Agps, Tsc1, Wdr59, Bltp2, Thap12, Fnip1, Pacs2, Xpnpep3, Psen2, Tmem38a, Slc38a2,
Tmem127, Unc93b1, Tmem185b, Mthfr, Evi2, Rtca, Rnf216, Hccs, Ghitm, Fkbp7, Vrk3, Rasa2, Hapstr1, Sema6d, Rlim, Arhgap18, Espl1, Ncstn, Stard7, Zfp41, Alpk3, Bnip3l, Tbccd1, Fgf2, Tube1,
Slc22a23, Zbtb8os, Gjb3, Dnm1l, 9530068E07Rik, Rhobtb3, Nop9, Vps13b, Fadd, Mphosph9, Plxna1, Dlgap4, Plcl2, Golga1, Hgsnat, Copg1, Cdk1, Wnk1, Slc23a2, Pls3, Gfi1, Kif23, Mxra7, Lmbr1l, Pip4p2,
Fem1a, Kntc1, Lin54, Vav1, Pdss2, Serpine2, Ahctf1, Fli1, Aqr, Klf11, Aldh3a2, Krt17, Npc2, Frrs1, Arid5b, Zeb1, Sepsecs, Abl2, Edrf1, Itgb2, Egln3, Siva1, Leprot, Cnot6, Tagln2,
Per1, Dna2, Vamp2, Tbc1d23, Npas2, Rap1b, Ppp6c, Slc16a3, Ktn1, Rpe, Igsf3, Phtf1, Mxd1, Naa12, Gulp1, Bag1, Spag9, Gtf2e1, Slc26a2, Slc20a2, Cacna1s, Prex1, Elk3, Sema4c, Rapgef2,
Usp15, Trim33, Zmynd8, Alad, Fmnl2, Aacs, Ogfod1, Cntrl, Wasl, Arfgap3, Akap11, Ddx1, Rtraf, Pcnx1, Zc2hc1a, Spink5, Ywhab, Nkap, Zfta, Llgl1, Septin7, Acap2, Id1, Fzd7, Wars1,
Slc30a7, Trip13, Prkaca, Zfp395, Pmp22, Peak1, Parn, Agpat5, Ltbp3, Ctxnd1, Caprin1, Tbcb, Agpat4, Prdm2, Gtf2a1, Zfp708, Psmd14, Dgcr2, Ncor2, Garre1, Eml3, Srf, Dlat, Cep76, Mlec,
Ints6l, Aktip, Secisbp2l, Arhgap24, Igf2bp3, Klc1, Hdac4, Klhl41, Exosc7, Ccnt1, Vgll3, Deptor, Mtmr10, Piezo1, Ppp4r3b, Lonrf3, Cdc14b, Mib1, Pja2, Psmd12, Pimreg, Miga1, Shc1, Il10, Cip2a,
Stx7, Lcp1, Golt1b, Cst7, Mrpl44, Rdh11, Nmnat1, Slc35g1, Atf6b, Slc7a1, Ppp6r3, Casp2, Rbm14, Fosb, C1galt1, Rassf5, Eef2k, Zfp958, Tbc1d14, Zdhhc16, Zfp329, Unc5b, Popdc1, Adnp2, Zfp296,
Pds5a, Wdfy3, Fndc1, Erc1, Ric1, Tbcel, Wbp11, Mrrf, Adcy7, Tbx15, Nav1, Fam216a, Cul2, Rnf103, Smarcad1, Vapb, Etf1, Eif4e2, Samd1, Kdm4c, Anxa4, Colgalt1, Utp6, Polr3f, Trim36,
Lap3, Nup153, Tor4a, Spice1, Gramd2b, Cep85l, Antxr2, Rgmb, Ikbke, Cand1, Dpp9, Egln1, Ybx1, Parp9, Atxn7l1, Unc45b, Plec, Mafg, Jun, Atxn3, Rictor, Coq8a, Cenpf, Smad1, P2ry12,
Haus8, Gpat4, Pon2, Ythdc2, Paqr7, Usp36, Brms1l, Aebp2, Hbegf, Slc7a5, Morc3, Bclaf3, Acvr2a, Ptpn3, Pals2, Zfp473, Dnajc13, Rara, Azi2, Irf2bp2, Abca1, Polr3a, Hibadh, Pcdhb18, Ikzf2,
Nab2, Ppargc1b, Frg1, Tceal9, Mia2, Polr2a, Eef1b2, Tipin, Iqgap1, Gpr132, Col3a1, Dhx9, Thoc1, Tspan12, Atp10a, N4bp2l1, Trappc2, Cry2, Ppp1r37, Morc2a, Il13, Rsf1, Smg6, Nedd4, Ier3,
Selenos, Cacul1, Rela, Tmem170, Nup214, Hspb8, Maip1, Brd3, Arhgap35, Sec16a, Zfp24, Dtl, Ift140, Pou2af1, Cd47, Fst, Lsg1, Ppih, Mtf1, Trim25, Rnf149, Ccdc88a, Chd3, Thoc2l, Frk,
Laptm4b, Mbtd1, Mcub, Ccdc93, Ppfibp1, Snip1, Ap1g1, Aplp2, Gmds, Hibch, Prg4, Irs1, Usp21, 2510009E07Rik, Kbtbd11, Tob1, Plekha8, Zkscan6, Srsf5, Fbxl3, Ddx46, Gnb1, Chpt1, Tex15, Smc2,
Sh3bgrl, Arl5a, Sgtb, Lypd6, Mpv17, Trim27, Upf2, Socs4, Ablim3, Pwwp2a, Arhgef10l, Pdp2, Smad4, Ube3b, Zfp580, Zfp62, Rab39b, Ccnk, Cfap97, Ino80, Pbk, Fars2, Peli2, Snx2, Map9,
Csnk1g3, Tnfrsf4, Eif4h, Dot1l, Tlr4, Tfe3, Col5a3, Cep85, Pde3b, Dennd2d, Acot7, Odc1, Sigirr, Arhgef12, Qser1, Appl2, Ankrd50, Etnk1, Arhgef1, Ddx23, Map1lc3b, Fhip1b, Ctnnbl1, Mvp, Pak4,
Cd53, Fam168a, Nxpe2, Edil3, Adgrl3, Trib1, Cobll1, Il10rb, Ago2, Dlg3, Samhd1, Dcaf8, Heca, Trip10, Rcn2, Sypl1, Smpdl3a, Papolg, Mon1b, Lsm4, Stard6, Arhgap26, Polr3c, Zc3hav1l, Fmnl1,
Zfp638, Crbn, Tap1, Prrx1, Tdrkh, Tent4a, Zfyve21, Brd1, Ap2b1, Maml1, Il2ra, Sephs1, N4bp2, Ccdc25, Kras, Tmem47, Abce1, Itgav, Cwf19l2, Ccnc, Prrc1, Tmem128, Dhx58, Osm, Rpgrip1l,
Cstf2t, Dpagt1, Cd79b, Ube2c, Pld1, Fam117a, Edem2, Ireb2, Slc8a1, Gigyf2, Prkcb, Ppp1ca, Chd2, Lin7c, Adck5, Cpap, Rarg, Wdr35, Peli1, Hsd17b10, Gpr171, Limk2, Ppme1, Slc39a6, P2ry1,
Plcd1, Senp2, Lig3, Sesn3, Zfyve9, Brf1, Brd8, Ankrd46, Galt, Phtf2, Zdhhc2, Gxylt2, Slc19a2, Bhlhb9, Copg2, 2610021A01Rik, Plscr3, Zfp160, Atic, Usp3, Slc25a11, Ranbp2, Cxxc5, Mms19, Fam76a,
Vps37a, Cog7, Cpox, Fhl1, Anxa7, Cdkn2c, Appbp2, Gab1, Pam, Kbtbd4, Snx10, Hspb6, Plxdc2, Bclaf1, Hnrnpab, Arhgap9, Ggnbp2, Mtus1, Zbtb7a, Asf1a, Trmt1l, Chmp2b, Golim4, Anxa8, Haus6,
Gucd1, Arhgef2, Atf7, Nek6, Wdfy4, Erlin2, Mrps35, Piga, Wwp1, Magi1, P4ha1, Twf1, Chp1, Tcf7l2, Slc2a1, Atp9b, Pip4p1, Mapre3, Ints10, Mtdh, Ankrd33b, Kmt2e, Rad51b, Pgs1, Myadm,
Efr3a, Atmin, Dpysl2, Casc3, Rnf11, Ilrun, Zfp955b, Cdh2, B2m, Arl5b, Sdhb, Smg1, Dennd2b, Lat, Jagn1, Dsel, Flna, Wbp1l, Nsun4, Cuta, Prag1, Ankrd10, Smarca2, Notch2, Gzmb,
Def6, Hip1r, Actb, Thy1, Hivep1, Osbpl9, Dennd5a, Vldlr, Pcyt1b, Phf20l1, Nusap1, Fbxo42, Tram1, Chrnb1, Dpysl3, Brd9, Rpl4, Hadha, Mmachc, Vps52, Rab5c, Cd80, Mrpl16, Clp1, Tnrc6b,
Ccny, Ubl3, Arl6ip1, 2700049A03Rik, Wdr26, Slc25a23, Adipor1, Zbtb33, Ltb, Parp2, Mgat4b, Leng8, Lrig2, Tmem248, Stard13, Pot1a, Psmc6, Srsf10, Gpt2, Nudt9, Nup85, Nsdhl, Acer3, Dpy19l1, Get1,
Top2a, Simc1, Wac, Ahsa2, Ccdc97, Cops8, Dnajc7, Nbea, Trim44, Ubr5, Spcs3, Bicral, Guf1, Fiz1, Rab1b, Nck1, Rubcn, Psph, Tpd52l2, Prkar2a, Manf, Rap2a, Fbxo34, Afg3l1, Ptbp3,
Srsf7, Fign, Ubn1, Ints7, Nmd3, Nfatc1, Sfi1, Wdr13, Mboat7, Epm2aip1, 2510002D24Rik, Pxmp2, Vopp1, Dnajc3, Zc3hav1, Araf, Ints2, Notch3, Gtf3c1, Ezh2, Clk2, Crebrf, Myf5, Suv39h2, Spire1,
Ap4b1, Lamb1, Sft2d2, BC004004, C87436, Nop53, Cdon, G6pc3, Golga2, Cbfb, Fhl3, Mapk1, Gpn3, Gng12, Lef1, H13, Pcyox1, Sppl3, Sel1l, Cdk6, Rpn2, Atp1a2, Creb1, Capza2, Ccdc47,
Efhd2, Sprtn, Nfia, Ube3c, Atxn2, Sp1, Atxn1, Zfp319, Tet3, Suv39h1, Fstl1, Zim1, Etfdh, Hmgcr, Pus10, Fkbp8, Rabggta, Fcho2, Zfp456, Ipcef1, Lrch1, Tmc6, Usp31, Plk1, Dcaf15,
Kmt2b, Calm1, Atp5f1d, Msln, Eif1ax, Nucks1, Foxk2, Tbc1d8b, Scaf11, Tmem167b, Pggt1b, Dcaf10, Rab3ip, Zyg11b, Scd1, Spred3, Metap1, Fryl, Smchd1, Dnaaf5, Plpp1, Rnf7, Cdc42ep4, Nfatc2, Gpr68,
Eif5, Vsir, Ahcyl2, Auts2, Gtpbp2, Rcc2, Carm1, Hes1, Pde7a, Sys1, Phactr2, P2rx4, Aurkb, Fem1b, Eps15, Slc38a1, Josd1, Atp6v0a1, Bicc1, Jakmip1, Ccdc71l, Syne2, Bcl3, Pacsin2, Slc25a37,
Tubgcp5, Dclk1, BC005537, Sirt1, Slc30a6, Tgs1, Fry, Ncbp3, Grpel2, Hmbox1, Bod1l, Rnd3, Klhl3, Zbtb10, Nfib, Ap4e1, Bpnt2, Gls, Plekhb2, Thra, Eef2, Bms1, Tapt1, Med21, Snx17,
Ankrd27, Rrm2, Arhgap21, Zfp72, G2e3, Orc2, Nkapd1, Kremen1, Ctdspl2, Fnbp1, G3bp1, Eif1a, Usp16, Pag1, Hint1, Suclg1, Dtx4, Prr11, Adprh, Spidr, Abcg2, Tnfsf11, Tnrc6a, Slc6a8, Zscan12,
Ankrd9, Nup98, Slc38a12, Yipf1, Cd9, Mpp7, Gsn, Vav2, Fam221a, Fyco1, Thap1, Arhgap45, Zfp212, Sh3glb1, Mapkbp1, Cyth1, Kif2c, Rab5b, Dusp11, Dnajc24, Sh3bp5l, Pex2, Ralgds, Ms4a4c, Oaz2,
Ttyh2, Zfp654, Med18, Ganab, Ccdc71, Ablim1, Tgfbr2, Rpl8, Abitram, Cmtm4, Xiap, Csnk1g2, Wwtr1, Mccc1, Gnai3, Sf3b2, Zfp652, Cct6b, Spin4, Nup50, Fgl2, Rbm22, Smg7, Usp42, Cse1l,
Plcxd2, Lpxn, Grtp1, Oxsr1, Mcm6, Arhgef3, Lrrc8a, Dag1, Abhd2, Pim3, Ncoa2, Wbp2, Lsm8, Sema7a, Rps13, N4bp2l2, Atp5pb, Ppp1r8, Pts, Zfp398, Ufd1, Mlkl, Cpsf6, Nfkb2, Rbm4b,
Btg2, Ulk1, Szrd1, Agap1, Rbm39, Fosl1, Tbc1d20, Sh3pxd2a, Usp40, Atg16l1, Sirt4, Frmpd1, Plrg1, Sh3rf1, Pdxdc1, Abhd17c, Slc38a6, Lpp, Hikeshi, Aup1, Stbd1, Fem1c, Wdr6, Cd274, Sf3a1,
Pygm, Chek1, Rassf2, Ttbk2, Crkl, Snap23, Cplx2, Ap5z1, Nadk, Abhd8, Dlg1, Gbf1, Klf2, Dido1, Dock11, Tecr, Ncoa5, Mtmr6, Psmb4, Ano10, Hnrnph3, Rasgrp1, Ccr4, Kdelr2, Frmd8,
Cdk2ap2, Fzd6, Ibtk, Runx3, Mylip, Fzd5, 4921524J17Rik, Gimap5, Ankib1, Mmgt1, Ddx42, Ppp4r3a, Gatd1, Tfam, Trafd1, Bcl2l2, Cyrib, Rdx, Fbxl14, Zfp46, Srsf6, Myh9, Stau2, Ebf3, Plpbp,
Capns1, Mtln, Depdc5, Hdlbp, Tango6, Zfand4, Zfp1, Nsmaf, Jcad, Gyg1, Med17, Rnf19b, Narf, Cldn12, Pip5k1a, Coro1b, Tmem71, Gimap7, Msl1, Pdia3, Gm49339, Patz1, Apc, Myh4, Ppp1cb,
Agfg1, Tec, Taf4b, Tspyl1, Esyt2, Bmal1, Mtmr14, Mios, Setd7, Cnih4, Cdc16, Adam9, Prr14l, Enc1, Cnot9, Myh10, Hmg20a, Anxa6, Zbtb25, Trmt6, Cirbp, Spata2, Brd10, Hyou1, Uck2,
Smcr8, Fam98a, Dnajc9, Dnajb9, Bcl9, Nol10, Gpcpd1, Eral1, Cdc37l1, Arhgap25, AW209491, Fbxo11, Slc36a1, Mctp2, Zfp251, 2610008E11Rik, Tomm20, Acadm, Kantr, Arfgef1, Vipas39, Prrx2, Endog, Cdc42, Mboat2,
Lrrc1, Gnl3l, Nat10, Arhgap5, Tcp1, Zfhx3, Clasp1, Nr1h2, Styxl2, Asf1b, Ddx10, Crat, Ccdc6, Zcchc7, Cnn3, Pole, Tvp23b, Ralgps1, Ormdl1, Tubb6, Rgma, Spast, Tyms, Gimap6, Ralbp1,
Tnfsf8, Asxl2, Trim24, Cnot6l, Nop2, Cep72, Sec62, Pptc7, Cbx6, Col5a1, Ppm1g, Cask, Atxn2l, Sfmbt1, Bltp3b, Kif11, Usp33, Tmem129, Hook3, Lrch4, Zfp236, Lpgat1, Ppm1b, Pif1, A430005L14Rik,
Arb2a, Ggta1, Tbc1d4, Bhlhe41, Neto2, Ncaph, Pdcl, Sgsm3, Plod3, Zfp85, Aars1, Pak2, Klf4, Kdm3a, Samd10, Tmem234, Ube2l3, Smpd4, Sfxn3, Usp38, Fbxo10, Gm37240, Pik3ip1, Dennd4b, Ubl7,
Ythdf3, Tpx2, Blm, Smarca5, Drp2, Sec31a, Trim63, Rnf144b, Gnb2, Zmiz1, Golph3, Lancl3, Etv6, Sell, Actn3, Gnas, Rreb1, Srp9, Gramd1c, Pygo2, Glce, Cdc123, Nde1, Fam20c, Iqgap2,
Mrpl3, Cyp2d22, Hells, Cep192, Mast4, Foxn2, Dusp6, Gimap3, Arnt, Trim32, Atp6v1c1, Mief2, Tmub2, Phb2, Lox, Prkag1, Pik3cb, Pxk, Foxj2, Ssr3, Tle4, Ccr7, Tmem229b, Frmd6, Col1a2,
Sec23b, Skp2, Map3k4, Skap2, Ggact, Trappc8, Scarf2, B4galnt1, Lrrc41, Klhl42, Copb1, Ppp6r1, Tiam1, Bicd2, Uggt2, Rars2, Kdm5b, Hipk1, Vmp1, Smim12, Tollip, Ctla2a, Plekha7, Ovca2, Prkca,
Ccp110, Arhgap19, Vps25, Gdi1, Rasl11b, Ythdf2, Gpatch2, Ucp2, Islr, Kdelr1, Eif4e3, Trmt11, Cyria, Nab1, Usp34, Kif3a, Ubr7, Ncoa7, Amigo2, Nmt2, Fam133b, Slc35e1, Micall1, Enpp1, Nt5c3,
Wbp4, Cds2, Kmt5c, Cmah, Klf13, Tmem243, Mrpl50, Cbx4, Zranb3, 1700025G04Rik, Nkrf, Wwp2, Mtpap, Gimap8, Atr, Xtbd1, Ifitm3, Cdr2, Zfp865, Glrx, Lrch3, Kcmf1, Ptp4a1, Rasal2, Ncapg2,
Sdcbp, Mef2d, Rmi2, Cacna2d1, Castor2, Dynlt2b, Zfp874a, Ube2o, Usp8, Nox4, Ap1ar, Ipo9, Ndufab1, Tbx21, Cs, Sdf4, Copb2, Srgn, Tepsin, Pnpt1, St13, Tdp2, Gtf2h1, Mars1, Synpo2,
Armc8, Gimap1, Pelp1, Slc25a39, Lrba, Abhd16a, Nfs1, Cep57, Hspb7, Itm2b, Pcdhga12, Phf23, Supt5, Atg4b, Fam53b, Usp28, Bcl2l11, Thnsl1, Btbd7, Sorbs2, Map3k20, Trim56, Kdelr3, Marchf2, Hltf,
Serhl, Atrn, Rab6a, Afg3l2, Fbxl8, Mga, Med12l, Ppp2r2d, Errfi1, Sin3b, Pcx, Stap1, H2-DMa, Ankrd13a, Mettl4, Hprt1, Cdk8, Zscan21, Bloc1s5, Grina, Sgo2a, Dst, Rasa1, Emc10, Mettl15,
Sdha, Traf6, Ugp2, Xrn1, Pkn1, Snap29, Ca3, Snx18, Sh3bp2, Septin10, Raf1, Ate1, Id2, Ankrd28, Tmem164, Itch, Socs6, Pde12, Chd4, Mnat1, Prickle3, Pcnx4, Akap9, Ddit3, Eaf1,
Slc25a12, Gba2, Nfe2l2, Pdik1l, Mad2l1, Gosr1, Rcc1, Coil, Eomes, Sidt2, Ccdc50, Trim41, Phf19, Myo1c, Rnf145, Cenpx, Rhoc, Dhx33, Tsc22d2, Synj1, Irf2, Lrrc8d, Slc35b3, Bcl9l, mt-Co1,
Nup37, Parva, Marchf5, Yipf2, Bcl11a, Dhx29, Slc25a36, Rnf41, Xpo6, Ap5b1, Pkd1, Fam120c, Ints8, Bsg, Edem1, Mycbp2, Bet1l, Plxnd1, Spp1, Fbxw11, Mylk2, Abcc4, Nt5dc3, Noct, Med30,
Sec24c, Prkaa1, Zfp831, Rnf181, Nectin4, Vapa, Atl2, Ss18, Atp6ap2, Scml4, Ufl1, Ube2n, Casq1, Lix1l, Ap5m1, Fam98b, Diaph2, Rnf6, Nxpe3, Atp6v1b2, Zwilch, Fbxl4, Igf1, Selp, Slc2a3,
Phlpp1, Tbc1d1, Polk, Dyrk2, Gpd2, Ercc3, Plekha3, Arih1, Slc30a5, Mtmr3, Ccni, Nin, Mrpl39, Usp19, Ogfod2, C1galt1c1, Insr, Fzd8, Tfeb, Phkg2, Nt5dc2, Tnnt1, Rras, Erbb2, BC055324,
Cpne2, Arel1, Csgalnact1, Cep170, Brpf3, Armcx1, Sav1, Epc2, Mmd, Gramd1b, Rnf38, Atl3, Specc1, Ctnna1, Mest, Ndufb3, Elovl6, Gpam, H4c6, Fbxo30, Abcc1, Knstrn, Acin1, Map3k8, Gtf2b,
Ngdn, Atp5f1a, Cdk5rap3, Phaf1, Hsph1, Faf1, Drap1, Sesn1, Git1, Pepd, Dram2, Coq3, Gdi2, Yaf2, Mpv17l, Mon2, Zmat2, Zfp282, Mkln1, Hycc2, Ccser2, Lgalsl, P4hb, Trak1, Nr2f2,
Eif3e, Steep1, Slamf7, Immt, Cacfd1, Tm9sf3, Gbp2b, Ppp2r5a, Stk17b, Stx6, Parp14, Gbp4, Scd2, Tmc8, Cmpk1, Ehd4, Nudcd3, Elf2, Strn4, Dmwd, Usp48, Smyd5, Rsbn1l, Iqschfp, Mex3b,
Rbm6, Mycl, Crybg2, Eno2, Galk1, Kat7, H2-M3, Sox6, Pde5a, Zdhhc15, Dmtf1, Satb1, Pspc1, Spats2, Rgs19, Pdzd8, Coro1c, Foxo3, Mbip, Pias4, Psmd2, Nhlrc2, Golga4, Map3k12, Nck2,
Shoc2, Fam76b, Sla, Tmem256, Tenm3, Lrp5, Eif1, Acvr1, Exo1, Adgrl1, Cep43, Zfp689, Sos1, Tex2, Scyl3, Isy1, Clk4, Sdhaf2, Zdhhc9, Dab2ip, Rad54l2, Ttc28, Ppp2r3a, Adgra3, Gsk3b,
Kcnj2, Hinfp, Prpf8, Pex6, Kif16b, Actl6a, Kpna4, Nagk, Arl8b, Baiap2l1, Nup43, Rer1, Zfyve16, Celf2, Slc35a2, Casp8, Ptpn14, Slc29a1, Mynn, Irf4, Tefm, Ttll12, Itprid2, Maea, Pigf,
Klhl7, Nfic, Prkd3, mt-Nd6, Usp2, Ubc, Actn1, Zfp53, Chst1, Taf1, Plaat3, Rfx7, Tm6sf1, B230219D22Rik, Nop56, Tmx4, Ap1b1, Nmi, Anapc11, Tgfb1, Rnf24, AW549877, Tm4sf1, Rps26, Tasl,
Neo1, Wls, Pdrg1, Smarca4, Rnf4, Utrn, Arid3a, Tnks2, Tradd, Lamc1, Napa, Magoh, Stk11ip, Rbm33, Cox7a2, Tbc1d2b, Traf3ip3, Pcolce, Prkcd, Dnajb11, H3f3a, Atxn7l3b, Plxnc1, Wdr4, Map3k2,
Dennd2c, Mapkap1, Rbm43, Ak4, Ambra1, Knop1, Med6, Asns, Obsl1, Cks1b, Elf4, Zfp451, Zfp9, Rbms2, Nsd2, Ssr1, Bfar, Slc29a3, Atrx, Pphln1, Ctc1, E2f3, Kat5, Rras2, Ets2,
Sobp, Gmnn, Fbxw2, Zfp438, Mien1, Dnaaf9, Fosl2, Dnal1, Notch1, Ubiad1, Lss, Dcaf11, Slc35c1, Gm20604, Plxna2, Etfbkmt, Usp37, Dnajc11, Vcpkmt, Atp8b2, Cnp, Dut, Myo5a, Shq1, Pex3,
Zfp280d, Zfhx4, Klhdc10, Smad5, Mier3, Sh3bp5, Rb1, Brd2, Ehmt1, E2f2, Psd4, Yars2, Ptcd3, Tex261, Psmb2, Foxn3, Zfp58, Poglut2, Mcm5, Clpx, Pfdn4, Gtf3a, Aak1, Itga6, Ehbp1l1,
Mgat4a, Sart1, Rpa3, Atf2, Aptx, Ash1l, Dapk2, Actn4, Ogt, Cd4, Kdm5a, Psme2b, Ei24, Selenop, Podnl1, Tnrc18, Wdr81, Hadh, Rab3gap2, Paxbp1, 2510039O18Rik, Vps50, Ofd1, Zbed6, Rbbp6,
Cplane1, Ccna2, Ttc17, Ifnar1, Cpne8, Spsb1, Aamp, Katnip, Tmem69, Rfc1, Mrps2, Hoxa9, Mast3, Slc48a1, Ddx6, Mesd, Akt2, Utp18, Zbtb11, Il7r, Inhba, Slc29a2, Esco2, Cmtm3, Mex3d,
Ppm1l, Rfc2, Ubr4, Tcerg1, Cdkn2aip, Ankrd49, Acsl6, Ttc38, Trpc4ap, Magi3, Stard9, Phlpp2, Pdk3, Acsl4, Pfkl, Katnal1, Cracr2a, Actr6, Wdr24, Fah, Nif3l1, Srd5a1, Adarb1, Rspry1, Larp1b,
Slc35b1, Bcl2l13, Mastl, Anapc1, Afap1, Nap1l4, Exoc8, Suz12, Nup133, Zfp512b, Cdc7, Nedd1, Tmem39b, Slc9a8, Tigd2, Extl3, Plekhm1, G6pdx, Alyref, Sfxn1, mt-Nd2, Vim, Dolpp1, Polr2e, Ipo5,
Prkg2, Ric8b, Fus, Mef2a, Psmd13, Rnaseh2b, Camk4, Ppt1, Cwc22, Zmym3, Usp32, Fam3c, Fkbp15, Psmb7, Aste1, Apbb2, Niban1, Moap1, Cisd1, Sema3a, Ap1s3, Dync1li1, Exosc10, Heyl, Dusp1,
Unc13d, Erap1, Myh7, Pgrmc2, E2f6, Hint2, Lnpk, Scara5, Prrc2c, Rad18, Ikzf4, Ctsb, Rnf17, Man2a1, Mgat1, Dnmt1, Isg20l2, Fcho1, Anks1, Clns1a, Clcn6, Septin8, Ncapg, Tfg, Ubfd1,
Cep97, Psma1, Syde2, Canx, Dpf2, Pank3, Arhgap1, Atxn10, Tmem11, Tbl2, Anapc10, Nup62, Gpbp1, Atg5, Grsf1, Eif3d, Arhgap12, Rpia, Wipf2, Maz, Entpd5, Aunip, Cmc2, Ubash3a, Paqr3,
Cops5, Bahcc1, Mtmr7, Rbl1, Zer1, Abhd18, Stk39, Nek9, Thap4, Zfp518b, Ski, Arhgap17, Dysf, Ppp3cc, Nxf1, Lrrc40, Mboat1, Smim13, Zfp599, Gucy1b1, Ark2c, Ercc6l2, Sod2, Lamp2, Zfp422,
Akap13, Fxr1, Mre11a, Tusc2, Hivep3, Sec63, Slc12a7, Atp5po, Nufip2, Rpf2, Nipbl, Extl2, Hp1bp3, Kif22, Thumpd1, Ergic1, Senp5, Prkx, Usp49, Pik3c2a, Gtf2f1, Stag1, Tmem63b, Atg14, Lnpep,
Ppp1r3b, Smap2, Psip1, Mbnl3, Tmem18, Marchf8, Xrn2, Rad54l, Mdfic, Actr1b, Max, Hnrnpa2b1, Pnpla8, Slc10a7, Huwe1, Uba6, Lrig3, Eif4a2, Pdzd11, Gtpbp4, Klhl2, Ap3s2, Tmem119, Ptpn22, Ramp3,
Pnisr, Vps35l, Rpl31, Ube4a, Lpin1, Cat, Zfyve26, Arf4, Nop58, Amotl1, Camk2n1, Prim2, Pou6f1, Uchl3, Mustn1, Derl2, Adam10, Ipp, Prf1, Fam234b, Ube2j1, Srrm1, Stx3, Cog3, Cers2,
Clcn4, Rdh14, Emc1, Ahdc1, Ube2f, Ube3a, Ythdc1, Hmgxb4, Dcun1d4, Prim1, Klf9, Upf1, 1700010I14Rik, Mkrn2, Ahcyl1, Madd, Med20, Rhod, Timm44, Cep120, Ca13, Ankmy2, Fscn1, Cytip, Clec2i,
Zbtb34, Fktn, Cpne6, Tln2, Mettl3, Nmral1, Mcf2l, mt-Cytb, Slc50a1, Siah2, Slc17a5, Cstf2, Chchd4, Ice1, Cables2, Tsr1, Jade1, Ube2d2a, Ifngr2, Mark2, Klhl21, Slc44a2, Tpm3, Idh1, Galnt1,
Sufu, Dagla, Wdr37, Pals1, Rbfox2, Slc27a1, Slc44a1, Tnfrsf18, Clcf1, Adamts5, Stk11, Lcor, Ccdc141, Nos2, Rai1, Cd180, Clasp2, Dctn3, Las1l, Rprd2, Prmt9, Polq, Lman1, Mnt, Stat1,
Il12rb2, Nt5dc1, Itfg1
